Organism: Homo sapiens
Source: scConnect, type

Members (80):
1. ASIC1, ASIC2, ASIC3, CHRNA1, CHRNA10, CHRNA2, CHRNA3, CHRNA4, CHRNA5, CHRNA6, CHRNA7, CHRNA9, CHRNB1, CHRNB2, CHRNB3, CHRNB4, CHRND, CHRNE, CHRNG, GABRA1, GABRA2, GABRA3, GABRA4, GABRA5, GABRA6, GABRB1, GABRB2, GABRB3, GABRD, GABRE, GABRG1, GABRG2, GABRG3, GABRP, GABRQ, GABRR1, GABRR2, GABRR3, GLRA1, GLRA2, GLRA3, GLRB, GRIA1, GRIA2, GRIA3, GRIA4, GRID1, GRID2, GRIK1, GRIK2
2. GRIK3, GRIK4, GRIK5, GRIN1, GRIN2A, GRIN2B, GRIN2C, GRIN2D, GRIN3A, GRIN3B, HTR3A, HTR3B, HTR3C, HTR3D, HTR3E, ITPR1, ITPR2, ITPR3, P2RX1, P2RX2, P2RX3, P2RX4, P2RX5, P2RX6, P2RX7, SCNN1A, SCNN1B, SCNN1D, SCNN1G, ZACN

Category: lgic